Curated chemical-gene interactions, Comparative Toxicogenomics Database
Organism: Macaca fascicularis

Interactions in context:
- UGT2B33 protein results in increased glucuronidation of the compound (PMID 10579317)

Compound: hyodeoxycholic acid (MeSH C010471)
